One subsystem of Smallbone2013 - Yeast metabolic model with linlog rate law (BioModels BIOMD0000000471), a genome-scale metabolic model of Saccharomyces cerevisiae S288C: 2 reactions.
The model assigns no subsystems; reactions are grouped by the KEGG pathway of their KEGG reaction, so a group may be only a fragment of its pathway.

- ADP + sulphate ⇌ 5'-adenylyl sulfate + phosphate in the cell. sulfate adenylyltransferase (ADP), no gene assigned. KEGG R00530.
- 5'-adenylyl sulfate + ATP ⇌ 3'-phospho-5'-adenylyl sulfate + ADP in the cell. adenylyl-sulfate kinase, no gene assigned. KEGG R00509.

Subsystem: Sulfur metabolism